Adenylate cyclase (cyaA, b3806, UniProt P00936); also called ATP pyrophosphate-lyase, Adenylyl cyclase

Organism: Escherichia coli K-12 MG1655
EC: 4.6.1.1
Location: Cytoplasm
General function: Involved in adenylate cyclase activity
Specific function: ATP = 3',5'-cyclic AMP + diphosphate

Metabolites:
Adenosine triphosphate; Cyclic AMP; Cyclic GMP; Guanosine triphosphate; Pyrophosphate

Gene Ontology:
Function: adenylate cyclase activity; catalytic activity; cyclase activity
Process: cAMP biosynthetic process; cellular nitrogen compound metabolic process; metabolic process; nitrogen compound metabolic process; nucleobase, nucleoside and nucleotide metabolic process; nucleobase, nucleoside, nucleotide and nucleic acid metabolic process; nucleoside phosphate metabolic process; nucleotide metabolic process; purine nucleotide biosynthetic process; purine nucleotide metabolic process

References:
PMID 2982847, PMID 6344011, PMID 6393056, PMID 9278503, PMID 8418825, PMID 1379743, PMID 16738553, PMID 6357786, PMID 8874804